A KEGG ortholog group

## Diseases
  46,XY gonadal dysgenesis (H00607)
  Neurodevelopmental disorder with structural brain abnormalities (H02470)

## Functional classification
  KEGG Orthology (KO) > Brite Hierarchies > Protein families: genetic information processing > Ribosome biogenesis
  Enzymes > 5. Isomerases > 5.6  Isomerases altering macromolecular conformation > 5.6.2  Enzymes altering nucleic acid conformation > 5.6.2.6  RNA 3'-5' helicase
  Ribosome biogenesis > Eukaryotic type > 90S particles > Helicases

This ortholog is ATP-dependent RNA helicase DHX37/DHR1.
KEGG ortholog K14780
Symbol: DHX37, DHR1
EC: 5.6.2.6

## Genes in model organisms
  Homo sapiens (human): DHX37
  Mus musculus (house mouse): Dhx37
  Drosophila melanogaster (fruit fly): kz
  Caenorhabditis elegans (nematode): rha-2
  Saccharomyces cerevisiae (budding yeast): ECM16
  Arabidopsis thaliana (thale cress): FAS4
  Rattus norvegicus (rat): Dhx37
  Danio rerio (zebrafish): dhx37
  Schizosaccharomyces pombe (fission yeast): dhx37
  Oryza sativa japonica (Japanese rice): 4330659

## Cross-references
  GO: 0034458

## References
  Colley A et al. Dhr1p, a putative DEAH-box RNA helicase, is associated with the box C+D snoRNP U3. Mol Cell Biol 20:7238-46 (2000) doi:10.1128/MCB.20.19.7238-7246.2000
